Olfr125 (MGI:MGI:2177508)
Organism: Mus musculus
Type: Gene Ontology causal activity model

Annotated activities:
- Or14j1 acts causally upstream of or within G protein-coupled receptor signaling pathway [sequence orthology: PMID 14611657]
- Or14j1 acts causally upstream of or within sensory perception of smell [sequence orthology: PMID 14611657]
- Or14j1 has olfactory receptor activity [sequence orthology: PMID 14611657]
Other statements:
- Or14j1 (located in membrane) [sequence orthology: PMID 14611657]